RNASE1 (Homo sapiens): relations recorded in Comparative Toxicogenomics Database
Pathway Commons computed the links between genes from records about chemicals. Many just mean that two genes share a chemical or a treatment in the cited papers.

RNASE1 has its expression controlled by NOG [PMID 27188386]; PPARA [PMID 19710929].
RNASE1 is affected by 2,2',4,4'-Tetrabromodiphenyl ether [PMID 31675489]; 2,4,6-tribromophenol [PMID 31675489]; 2,4-dibromophenyl 2,4,6-tribromophenyl ether [PMID 31675489]; 3,3',5,5'-tetrabromobisphenol A [PMID 31675489, 33476716]; CGP 52608 [PMID 28238834]; N(alpha)-methyl-L-tryptophan [PMID 31054353]; acetylsalicylic acid [PMID 11906190]; aflatoxin B1 [PMID 27153756]; all-trans-retinoic acid [PMID 23830798]; atrazine [PMID 22378314]; benzo[a]pyrene [PMID 27901495]; bisphenol A [PMID 31675489]; butanal [PMID 26079696]; calcitriol [PMID 26485663]; carbamazepine [PMID 25979313]; decabromodiphenyl ether [PMID 31675489]; dorsomorphin [PMID 27188386]; doxorubicin [PMID 29803840]; medroxyprogesterone acetate [PMID 20843944]; pentanal [PMID 26079696]; phenylmercury acetate [PMID 26272509, 27188386]; pirinixic acid [PMID 19710929]; silicon dioxide [PMID 25895662]; sodium dichromate [PMID 17685462, 22561333]; sulindac [PMID 11906190].
RNASE1 is affected by triclosan [PMID 30510588]; valproic acid [PMID 25979313, 28001369, 29154799].
RNASE1 is in a complex with RORA.